Organism: Homo sapiens

Complexes listed under this subunit:
1. [this subunit] x3 [PDB; PDB:4agu]

Subunit: CDKL1